Pathway: protein lipoylation via exogenous pathway
Organism: Escherichia coli O9:H4 (strain HS)

Class: Protein modification

Sub-pathway: protein N(6)-(lipoyl)lysine from lipoate
Step 1 of 2: Lipoate-protein ligase A, gene lplA (EcHS_A4621), UniProt A8A8B4, EC 6.3.1.20
  L-lysyl-[lipoyl-carrier protein] + (R)-lipoate + ATP = N(6)-[(R)-lipoyl]-L-lysyl-[lipoyl-carrier protein] + AMP + diphosphate + H(+) [RHEA:49288]
  Location: Cytoplasm
  Function: Catalyzes both the ATP-dependent activation of exogenously supplied lipoate to lipoyl-AMP and the transfer of the activated lipoyl onto the lipoyl domains of lipoate-dependent enzymes.
  Evidence for the pathway: by sequence model
Step 2 of 2: Lipoate-protein ligase A, gene lplA (EcHS_A4621), UniProt A8A8B4, EC 6.3.1.20
  L-lysyl-[lipoyl-carrier protein] + (R)-lipoate + ATP = N(6)-[(R)-lipoyl]-L-lysyl-[lipoyl-carrier protein] + AMP + diphosphate + H(+) [RHEA:49288]
  Location: Cytoplasm
  Function: Catalyzes both the ATP-dependent activation of exogenously supplied lipoate to lipoyl-AMP and the transfer of the activated lipoyl onto the lipoyl domains of lipoate-dependent enzymes.
  Evidence for the pathway: by sequence model
